Curated chemical-gene interactions, Comparative Toxicogenomics Database
Organism: Pimephales promelas

The compound results in increased expression of mRNA:
- CBR1, FSHB, LHCGR (PMID 17517826)
- AR, HSD11B1 (PMID 18348629)

The compound binds to protein:
- AR (PMID 15597887)

Compound: vinclozolin (MeSH C025643)
